Mechanism Diagram of HIF Pathway Regulators
Current research on the HIF-2α-EPO–Hb axis in hypoxic environments: from molecular mechanisms to clinical. Qiaochu Zheng, et al. Front Med (Lausanne). 2026 Feb 23;13(NA). PMC12967970, F3

Mechanism Diagram of HIF Pathway Regulators. Summarizes two regulatory strategies targeting HIF-2α. The left panel indicates that HIF-PH inhibitors (e.g., roxadustat) stabilize HIF-α subunits by inhibiting PHD activity, thereby promoting endogenous EPO production and improving iron metabolism. This approach can be used to treat conditions such as renal anemia. The right panel depicts HIF-2α-specific inhibitors (e.g., Belzutifan/MK-6482), which directly block HIF-2α binding to ARNT, suppressing its transcriptional activity. These are employed to treat tumors dependent on this pathway, such as renal clear cell carcinoma. Together, they represent distinct therapeutic approaches—activation versus inhibition—of this axis. This figure was created using the Figdraw platform
